EC 1.13.11.54, acireductone dioxygenase [iron(II)-requiring] (SABIO-RK enzyme)
Other names: 1,2-dihydroxy-5-(methylthio)pent-1-en-3-one:oxygen oxidoreductase (formate-forming); ARD'; 2-hydroxy-3-keto-5-thiomethylpent-1-ene dioxygenase (ambiguous); acireductone dioxygenase (ambiguous); E-2'; E-3 dioxygenase
Class: Oxidoreductases > Acting on single donors with incorporation of molecular oxygen > With incorporation of two atoms of oxygen

Reactions measured:
- O2 + 1,2-Dihydroxy-3-ketopent-1-ene <-> Formate + 2-Oxobutyrate
- O2 + 1,2-Dihydroxyhex-1-en-3-one <-> Formate + 2-Oxopentanoate